Hnrnpf: innate immunity interactions
Curated in InnateDB. Organism: Mus musculus.

- Eed interacts with Hnrnpf (physical association). coimmunoprecipitation, stem cell, embryo, PMID 24457600; affinity chromatography technology, PMID 24457600